Reaction: ATP + Coenzyme A + 4-Methylvalerate <-> Diphosphate + AMP + 4-Methylvaleroyl-CoA (SABIO-RK)

Methanothermobacter thermautotrophicus: acetate---CoA ligase (EC 6.2.1.1). Source: Characterization of the Acyl Substrate Binding Pocket of Acetyl-CoA Synthetase (PMID 16981708).
  - 4-Methylvalerate + ATP + Coenzyme A => Diphosphate + 4-Methylvaleroyl-CoA + AMP
  - 4-Methylvalerate + ATP + Coenzyme A => AMP + 4-Methylvaleroyl-CoA + Diphosphate
  - ATP + 4-Methylvalerate + Coenzyme A => 4-Methylvaleroyl-CoA + Diphosphate + AMP
  values for mutant Trp416Gly, pH 7.5, 65.0 °C: Km(4-Methylvalerate) 0.0076 M, Km(ATP) 0.0023 M, Km(Coenzyme A) 0.00043 M, kcat(4-Methylvalerate) 10.9 s^-1, kcat/Km(4-Methylvalerate) 1420 M^-1 s^-1